uracil degradation I (reductive)

Source: MetaCyc pathway diagram

Identifier: PWY-3982

Processes:
1. uracil + H+ + NADPH <=> 5,6-dihydrouracil + NADP+
   catalysed by: DHPDH [plastid]; dihydropyrimidine dehydrogenase [NADP(+)]; PydA; dihydropyrimidine dehydrogenase
2. 5,6-dihydrouracil + H2O <=> H+ + 3-ureidopropanoate
   catalysed by: dihydropyrimidinase; DHP; PydB (needs or is activated by 5,6-dihydrouracil); dihydropyrimidase
3. 2 H+ + 3-ureidopropanoate + H2O => β-alanine + CO2 + ammonium
   catalysed by: β-ureidopropionase; PydC; BUP-1; β-ureidopropionase (needs or is activated by Zn2+) (inhibited by 3-phenylpropanoate, (2S)-2-phenylpropanoate, coronatine, 3-(carbamoylamino)-2-methylpropanoate, Cu2+, iodoacetamide, p-chloromercuriphenylsulfonate, 2-(2,6-dinitrophenoxy)-propanoate)
